Curated chemical-gene interactions, Comparative Toxicogenomics Database
Organism: Oryctolagus cuniculus

Interactions in context:
- bromotriethylstannane inhibits the reaction [GSTM1 protein affects the metabolism of the compound] (PMID 7733673)
- Cibacron Blue F 3GA inhibits the reaction [GSTM1 protein affects the metabolism of the compound] (PMID 7733673)
- Hemin inhibits the reaction [GSTM1 protein affects the metabolism of the compound] (PMID 7733673)
- Sulfobromophthalein inhibits the reaction [GSTM1 protein affects the metabolism of the compound] (PMID 7733673)
- triphenyltin chloride inhibits the reaction [GSTM1 protein affects the metabolism of the compound] (PMID 7733673)

Compound: Dinitrochlorobenzene (MeSH D004137)
